LPS lipid A biosynthesis in Caulobacter vibrioides (strain ATCC 19089 / CIP 103742 / CB 15) (Caulobacter crescentus)

Class: Bacterial outer membrane biogenesis

Member: Bifunctional protein GlmU, gene glmU (CC_2304), UniProt Q9A5Z3, EC 2.7.7.23, 2.3.1.157
  alpha-D-glucosamine 1-phosphate + acetyl-CoA = N-acetyl-alpha-D-glucosamine 1-phosphate + CoA + H(+) [RHEA:13725]
  N-acetyl-alpha-D-glucosamine 1-phosphate + UTP + H(+) = UDP-N-acetyl-alpha-D-glucosamine + diphosphate [RHEA:13509]
  Cofactors: Mg(2+)
  Location: Cytoplasm
  Evidence for the pathway: by sequence model
Member: UDP-3-O-acylglucosamine N-acyltransferase, gene lpxD (CC_1913), UniProt Q9A713, EC 2.3.1.191
  a UDP-3-O-[(3R)-3-hydroxyacyl]-alpha-D-glucosamine + a (3R)-hydroxyacyl-[ACP] = a UDP-2-N,3-O-bis[(3R)-3-hydroxyacyl]-alpha-D-glucosamine + holo-[ACP] + H(+) [RHEA:53836]
  Evidence for the pathway: by sequence model
